Pathway figure: Bile acid synthesis pathways
Paper: Bile Acid Metabolism in Liver Pathobiology. John Y. L. Chiang, et al. Gene Expr. 2018;18(2):71-87. PMC5954621, F2
Automatic matches of the figure's words to Homo sapiens gene names (unchecked): CYP46A1, CYP39A1, CYP27A1, HSD3B7, HSD3B1, CYP7A1, CYP8B1

Caption: Bile acid synthesis pathways. In the liver, cholesterol 7α-hydroxylase (CYP7A1) initiates the classical bile acid synthesis pathway by hydroxylation of the steroid rings at 7α-C for further modifications of the steroid rings, followed by steroid side chain oxidation and cleavage, whereas sterol 27-hydroxylase (CYP27A1) initiates the alternative bile acid synthesis pathway by oxidation of the steroid side chain followed by modifications of the steroid rings and cleavage of the side chain in the classic pathway. CYP27A1 is expressed in most tissues and macrophages. Sterol 25-hydroxylase (a non-CYP450 enzyme) in the liver and steroid 24-hydroxylase (CYP46A1) in the brain also oxidize cholesterol. In the alternative pathways, a nonspecific oxysterol 7α-hydroxylase (CYP7B1) hydroxylates 27-hydroxycholesterol and 25-hydroxycholesterol, whereas a specific sterol 7α-hydroxylase (CYP39A1) hydroxylates 24-hydroxycholesterol. Only the liver has all the enzymes required for the synthesis of cholic acid (CA) and chenodeoxycholic acid (CDCA), the two primary bile acids synthesized in humans (shown on the left, see text for details). The oxidized steroid intermediates (oxysterols) produced in the extrahepatic tissues can be used for bile acid synthesis in the liver. Sterol 12α-hydroxylase (CYP8B1) is required for CA synthesis. Without 12α-hydroxylation, CDCA is synthesized. Following steroid side chain cleavage, cholyl-CoA and chenodeoxycholyl-CoA are conjugated to amino acids, either taurine or glycine. In mice, CDCA is 6α-hydroxylated to form α-muricholic acid (α-MCA) by a sterol-6α-hydroxylase (Cyp2c70) catalyzed reaction. The 7α-OH group in α-MCA is epimerized (isomerized) to a 7β-hydroxyl group to form β-MCA. The 7α-HO group in CDCA can be epimerized to 7β-HO to form ursodeoxycholic acid (UDCA), a highly soluble bile acid in humans and mice.
